Multiple Lysine methylation regulate cellular functions of p53
DNA damage response and repair pathway modulation by non-histone protein methylation: implications in neurodegeneration. Madhusoodanan Urulangodi, et al. J Cell Commun Signal. 2020 Mar;14(1):31-45. PMC7176765, F1

Multiple Lysine methylation regulate cellular functions of p53. Activating methylation (K732me1) by SETD7 and repressing methylation (K370me2, K373me2) by SMYD2 and G9a/Glp methylases, respectively, are shown. Arginine methylation of 53BP1 also regulate their DNA binding, interaction with p53 and USP28 and thereby modulating transcriptional activity of p53

Text mining of the figure suggests these Homo sapiens genes: SETD7, PRMT1, USP28, GIP, SMYD2
